Functional roles, each with the reactions it catalyses.

Multimodular transpeptidase-transglycosylase (EC 2.4.1.129) (EC 3.4.-.-)
  Undecaprenyl-diphospho-N-acetylmuramoyl--N-acetylglucosamine-L-ala-D-glu-meso-2-6-diaminopimeloyl-D-ala-D-ala + Peptidoglycan polymer (n-1 subunits) <=> H+ + Bactoprenyl diphosphate + Peptidoglycan polymer (n subunits) (rxn10199)

Name of this SEED subsystem: CBSS-316273.3.peg.227
Class: Clustering-based subsystems